Organism: Homo sapiens

## Subunits
Protection of telomeres protein 1 (POT1, UniProt Q9NUX5). Component of the telomerase ribonucleoprotein (RNP) complex that is essential for the replication of chromosome termini. Is a component of the double-stranded telomeric DNA-binding TRF1 complex which is involved in the regulation of telomere length by cis-inhibition of telomerase. Also acts as a single-stranded telomeric DNA-binding protein and thus may act as a downstream effector of the TRF1 complex and may transduce information about telomere maintenance and/or length to the telomere terminus. Component of the shelterin complex (telosome) that is involved in the regulation of telomere length and protection. Shelterin associates with arrays of double-stranded TTAGGG repeats added by telomerase and protects chromosome ends; without its protective activity, telomeres are no longer hidden from the DNA damage surveillance and chromosome ends are inappropriately processed by DNA repair pathways. Binds to two or more telomeric single-stranded 5'-TTAGGG-3' repeats (G-strand) and with high specificity to a minimal telomeric single-stranded 5'-TAGGGTTAG-3' sequence. Binds telomeric single-stranded sequences internally or at proximity of a 3'-end. Its activity is TERT dependent but it does not increase TERT activity by itself. In contrast, the ACD-POT1 heterodimer enhances telomere elongation by increasing telomerase processivity.
Telomeric repeat-binding factor 1 (TERF1, UniProt P54274). Binds the telomeric double-stranded 5'-TTAGGG-3' repeat and negatively regulates telomere length. Involved in the regulation of the mitotic spindle. Component of the shelterin complex (telosome) that is involved in the regulation of telomere length and protection. Shelterin associates with arrays of double-stranded 5'-TTAGGG-3' repeats added by telomerase and protects chromosome ends; without its protective activity, telomeres are no longer hidden from the DNA damage surveillance and chromosome ends are inappropriately processed by DNA repair pathways.
Telomeric repeat-binding factor 2 (TERF2, UniProt Q15554). Binds the telomeric double-stranded 5'-TTAGGG-3' repeat and plays a central role in telomere maintenance and protection against end-to-end fusion of chromosomes. In addition to its telomeric DNA-binding role, required to recruit a number of factors and enzymes required for telomere protection, including the shelterin complex, TERF2IP/RAP1 and DCLRE1B/Apollo. Component of the shelterin complex (telosome) that is involved in the regulation of telomere length and protection. Shelterin associates with arrays of double-stranded 5'-TTAGGG-3' repeats added by telomerase and protects chromosome ends; without its protective activity, telomeres are no longer hidden from the DNA damage surveillance and chromosome ends are inappropriately processed by DNA repair pathways. Together with DCLRE1B/Apollo, plays a key role in telomeric loop (T loop) formation by generating 3' single-stranded overhang at the leading end telomeres: T loops have been proposed to protect chromosome ends from degradation and repair. Required both to recruit DCLRE1B/Apollo to telomeres and activate the exonuclease activity of DCLRE1B/Apollo. Preferentially binds to positive supercoiled DNA. Together with DCLRE1B/Apollo, required to control the amount of DNA topoisomerase (TOP1, TOP2A and TOP2B) needed for telomere replication during fork passage and prevent aberrant telomere topology. Recruits TERF2IP/RAP1 to telomeres, thereby participating in to repressing homology-directed repair (HDR), which can affect telomere length.
Telomeric repeat-binding factor 2-interacting protein 1 (TERF2IP, UniProt Q9NYB0). Acts both as a regulator of telomere function and as a transcription regulator. Involved in the regulation of telomere length and protection as a component of the shelterin complex (telosome). In contrast to other components of the shelterin complex, it is dispensible for telomere capping and does not participate in the protection of telomeres against non-homologous end-joining (NHEJ)-mediated repair. Instead, it is required to negatively regulate telomere recombination and is essential for repressing homology-directed repair (HDR), which can affect telomere length. Does not bind DNA directly: recruited to telomeric double-stranded 5'-TTAGGG-3' repeats via its interaction with TERF2. Independently of its function in telomeres, also acts as a transcription regulator: recruited to extratelomeric 5'-TTAGGG-3' sites via its association with TERF2 or other factors, and regulates gene expression. When cytoplasmic, associates with the I-kappa-B-kinase (IKK) complex and acts as a regulator of the NF-kappa-B signaling by promoting IKK-mediated phosphorylation of RELA/p65, leading to activate expression of NF-kappa-B target genes.
TERF1-interacting nuclear factor 2 (TINF2, UniProt Q9BSI4). Component of the shelterin complex (telosome) that is involved in the regulation of telomere length and protection. Shelterin associates with arrays of double-stranded TTAGGG repeats added by telomerase and protects chromosome ends; without its protective activity, telomeres are no longer hidden from the DNA damage surveillance and chromosome ends are inappropriately processed by DNA repair pathways. Plays a role in shelterin complex assembly. Isoform 1 may have additional role in tethering telomeres to the nuclear matrix.
Tankyrase-1 (TNKS, UniProt O95271), EC 2.4.2.30. Poly-ADP-ribosyltransferase involved in various processes such as Wnt signaling pathway, telomere length and vesicle trafficking. Acts as an activator of the Wnt signaling pathway by mediating poly-ADP-ribosylation (PARsylation) of AXIN1 and AXIN2, 2 key components of the beta-catenin destruction complex: poly-ADP-ribosylated target proteins are recognized by RNF146, which mediates their ubiquitination and subsequent degradation. Also mediates PARsylation of BLZF1 and CASC3, followed by recruitment of RNF146 and subsequent ubiquitination. Mediates PARsylation of TERF1, thereby contributing to the regulation of telomere length. Involved in centrosome maturation during prometaphase by mediating PARsylation of HEPACAM2/MIKI. May also regulate vesicle trafficking and modulate the subcellular distribution of SLC2A4/GLUT4-vesicles. May be involved in spindle pole assembly through PARsylation of NUMA1.

Enzyme or complex: TRF-Rap1 complex I, 2MD